Left side:
- 3,5-dibromoindole: CHEBI:232365; formula C8H5Br2N, charge 0; SMILES Brc1ccc2[nH]cc(Br)c2c1
- bromide: CHEBI:15858; formula Br, charge -1; SMILES [Br-]
- FADH2 [FADH2(2−)]: CHEBI:58307; formula C27H33N9O15P2, charge -2; SMILES Cc1cc2c(cc1C)N(C[C@H](O)[C@H](O)[C@H](O)COP(=O)([O-])OP(=O)([O-])OC[C@H]1O[C@@H](n3cnc4c(N)ncnc43)[C@H](O)[C@@H]1O)c1[nH]c(=O)[nH]c(=O)c1N2
- O2 [dioxygen]: CHEBI:15379; formula O2, charge 0; SMILES O=O
Right side:
- 2,3,5-tribromoindole: CHEBI:232363; formula C8H4Br3N, charge 0; SMILES Brc1ccc2[nH]c(Br)c(Br)c2c1
- FAD [FAD(3−)]: CHEBI:57692; formula C27H30N9O15P2, charge -3; SMILES Cc1cc2nc3c(=O)[n-]c(=O)nc-3n(C[C@H](O)[C@H](O)[C@H](O)COP(=O)([O-])OP(=O)([O-])OC[C@H]3O[C@@H](n4cnc5c(N)ncnc54)[C@H](O)[C@@H]3O)c2cc1C
- 2 x H2O [water]: CHEBI:15377; formula H2O, charge 0; SMILES O
Reaction SMILES (left to right): BrC1=CC2=C(C=C1)NC=C2Br.[Br-].CC1=CC2=C(C=C1C)N(C[C@H](O)[C@H](O)[C@H](O)COP(=O)([O-])OP(=O)([O-])OC[C@H]1O[C@@H](N3C=NC4=C3N=CN=C4N)[C@H](O)[C@@H]1O)C1=C(N2)C(=O)NC(=O)N1.O=O>>BrC1=CC2=C(C=C1)NC(Br)=C2Br.CC1=CC2=C(C=C1C)N(C[C@H](O)[C@H](O)[C@H](O)COP(=O)([O-])OP(=O)([O-])OC[C@H]1O[C@@H](N3C=NC4=C3N=CN=C4N)[C@H](O)[C@@H]1O)C1=NC(=O)[N-]C(=O)C1=N2.[H]O[H].[H]O[H]
Status: approved, chemically balanced.

Enzymes curated in Swiss-Prot (1 proteins, 1 organisms):
- Aetokthonos hydrillicola (strain Thurmond2011): aetA, 5-bromoindole 2,3-dibrominase (A0AAP5I1G4; physiological direction left-to-right; experimental; PMID:35142504)

Literature: PMID:35142504

These participants make up RHEA:82531: 3,5-dibromoindole + bromide + FADH2 + O2 = 2,3,5-tribromoindole + FAD + 2 H2O
